Data on one enzyme class from the literature (BRENDA)
Reaction: GTP + gentamicin JI-20A = GDP + gentamicin JI-20A 3'-phosphate

Substrates and products:
- an amino group on C-1 and either an amino or a hydroxyl group at the 2' and 6' positions are important for detoxification of aminoglycosides by the enzyme; Enterococcus faecium [McKay 1996]
- ATP + amikacin -> ADP + amikacin 3'-phosphate; Enterococcus faecium [Thompson 1996]
- ATP + kanamycin A -> ADP + kanamycin A 3'-phosphate; Enterococcus faecium [Thompson 1996]
- ATP + neomycin B -> ADP + neomycin B 3'-phosphate; Enterococcus faecium [Thompson 1996]
- GTP + 1-deaminoneamine -> GDP + 1-deaminoneamine 3'-phosphate; Enterococcus faecium [McKay 1996]
- GTP + 2'-deaminoneamine -> GDP + 2'-deaminoneamine 3'-phosphate; Enterococcus faecium [McKay 1996]
- GTP + 3-deaminoneamine -> GDP + 3-deaminoneamine 3'-phosphate; Enterococcus faecium [McKay 1996]
- GTP + 6'-deaminoneamine -> GDP + 6'-deaminoneamine 3'-phosphate; Enterococcus faecium [McKay 1996]
- GTP + amikacin -> GDP + amikacin 3'-phosphate; Micromonospora echinospora, Micromonospora echinospora ATCC 15835 [Shao 2013]
- GTP + gentamicin JI-20A -> GDP + gentamicin JI-20A 3'-phosphate (product: modification occurs solely at the 3'-OH); Micromonospora echinospora, Micromonospora echinospora ATCC 15835 [Shao 2013]
- GTP + kanamycin A -> GDP + kanamycin A 3'-phosphate; Enterococcus faecium, Micromonospora echinospora, Micromonospora echinospora ATCC 15835 [McKay 1996, Shao 2013]
- GTP + kanamycin B -> GDP + kanamycin B 3'-phosphate; Micromonospora echinospora, Micromonospora echinospora ATCC 15835 [Shao 2013]
- GTP + neamine -> GDP + neamine 3'-phosphate; Enterococcus faecium [McKay 1996]
- GTP + neomycin B -> GDP + neomycin B 3'-phosphate; Micromonospora echinospora, Micromonospora echinospora ATCC 15835 [Shao 2013]

Inhibitors (-):
- 1-ethyl-3-(3-dimethylaminopropyl)-carbodiimide (10 mM, 2% residual activity); Enterococcus faecium [Thompson 1996]
- 4-chloromercuribenzoic acid (0.5 mM, 3% residual activity); Enterococcus faecium [Thompson 1996]
- diethyldicarbonate (2.5 mM, 10% residual activity); Enterococcus faecium [Thompson 1996]
- kanamycin; Enterococcus faecium [McKay 1996]
- kanamycin A; Enterococcus faecium [Thompson 1996]
- N-ethylmaleimide (0.5 mM, 47% residual activity); Enterococcus faecium [Thompson 1996]
- neamine; Enterococcus faecium [McKay 1996]
- neomycin B; Enterococcus faecium [Thompson 1996]
- Phenylglyoxal (2.5 mM, 10% residual activity); Enterococcus faecium [Thompson 1996]
- Tetranitromethane (2.5 mM, 23% residual activity); Enterococcus faecium [Thompson 1996]

Ki:
- 1.68 mM for kanamycin A (mutant H78A, pH 7.5, 37°C); Enterococcus faecium [Thompson 1996]
- 1.84 mM for neomycin B (mutant H78A, pH 7.5, 37°C); Enterococcus faecium [Thompson 1996]
- 2 mM for neamine (pH not specified in the publication, temperature not specified in the publication); Enterococcus faecium [McKay 1996]
- 2.65 mM for neomycin B (wild-type, pH 7.5, 37°C); Enterococcus faecium [Thompson 1996]
- 2.74 mM for neomycin B (mutant H188A, pH 7.5, 37°C); Enterococcus faecium [Thompson 1996]
- 5.03 mM for kanamycin A (mutant H123A, pH 7.5, 37°C); Enterococcus faecium [Thompson 1996]
- 6.3 mM for kanamycin (pH not specified in the publication, temperature not specified in the publication); Enterococcus faecium [McKay 1996]
- 6.38 mM for kanamycin A (wild-type, pH 7.5, 37°C); Enterococcus faecium [Thompson 1996]
- 6.7 mM for kanamycin A (mutant H82A, pH 7.5, 37°C); Enterococcus faecium [Thompson 1996]
- 6.95 mM for neomycin B (mutant H123A, pH 7.5, 37°C); Enterococcus faecium [Thompson 1996]

KM:
- 0.00029 mM for neomycin B (mutant H123A, pH 7.5, 37°C); Enterococcus faecium [Thompson 1996]
- 0.00092 mM for kanamycin A (mutant H123A, pH 7.5, 37°C); Enterococcus faecium [Thompson 1996]
- 0.00116 mM for ATP (mutant H123A, pH 7.5, 37°C); Enterococcus faecium [Thompson 1996]
- 0.0013 mM for neomycin B (mutant H82A, pH 7.5, 37°C); Enterococcus faecium [Thompson 1996]
- 0.0024 mM for kanamycin A (mutant H82A, pH 7.5, 37°C); Enterococcus faecium [Thompson 1996]
- 0.0032 mM for neomycin B (mutant H188A, pH 7.5, 37°C); Enterococcus faecium [Thompson 1996]
- 0.0051 mM for kanamycin A (mutant H78A, pH 7.5, 37°C); Enterococcus faecium [Thompson 1996]
- 0.0071 mM for 3-deaminoneamine (pH not specified in the publication, temperature not specified in the publication); Enterococcus faecium [McKay 1996]
- 0.00772 mM for neomycin B (wild-type, pH 7.5, 37°C); Enterococcus faecium [Thompson 1996]
- 0.011 mM for ATP (mutant H78A, pH 7.5, 37°C); Enterococcus faecium [Thompson 1996]
- 0.012 mM for ATP (mutant H82A, pH 7.5, 37°C); Enterococcus faecium [Thompson 1996]
- 0.012 mM for kanamycin B (pH 7.5, 37°C); Micromonospora echinospora [Shao 2013]
- 0.0126 mM for kanamycin A (pH not specified in the publication, temperature not specified in the publication); Enterococcus faecium [McKay 1996]
- 0.0126 mM for kanamycin A (wild-type, pH 7.5, 37°C); Enterococcus faecium [Thompson 1996]
- 0.014 mM for neomycin B (pH 7.5, 37°C); Micromonospora echinospora [Shao 2013]
- 0.0174 mM for kanamycin A (mutant H188A, pH 7.5, 37°C); Enterococcus faecium [Thompson 1996]
- 0.018 mM for kanamycin A (pH 7.5, 37°C); Micromonospora echinospora [Shao 2013]
- 0.02 mM for neamine (pH not specified in the publication, temperature not specified in the publication); Enterococcus faecium [McKay 1996]
- 0.027 mM for neomycin B (mutant H78A, pH 7.5, 37°C); Enterococcus faecium [Thompson 1996]
- 0.0277 mM for ATP (wild-type, pH 7.5, 37°C); Enterococcus faecium [Thompson 1996]
- 0.0335 mM for ATP (mutant H188A, pH 7.5, 37°C); Enterococcus faecium [Thompson 1996]
- 0.0359 mM for 2'-deaminoneamine (pH not specified in the publication, temperature not specified in the publication); Enterococcus faecium [McKay 1996]
- 0.048 mM for amikacin (pH 7.5, 37°C); Micromonospora echinospora [Shao 2013]
- 0.0518 mM for 1-deaminoneamine (pH not specified in the publication, temperature not specified in the publication); Enterococcus faecium [McKay 1996]
- 0.0818 mM for 6'-deaminoneamine (pH not specified in the publication, temperature not specified in the publication); Enterococcus faecium [McKay 1996]
- 0.093 mM for amikacin (mutant H82A, pH 7.5, 37°C); Enterococcus faecium [Thompson 1996]
- 0.11 mM for amikacin (mutant H123A, pH 7.5, 37°C); Enterococcus faecium [Thompson 1996]
- 0.184 mM for amikacin (mutant H188A, pH 7.5, 37°C); Enterococcus faecium [Thompson 1996]
- 0.206 mM for amikacin (mutant H78A, pH 7.5, 37°C); Enterococcus faecium [Thompson 1996]
- 0.245 mM for amikacin (wild-type, pH 7.5, 37°C); Enterococcus faecium [Thompson 1996]

kcat:
- 0.07 s-1 for kanamycin B (pH 7.5, 37°C); Micromonospora echinospora [Shao 2013]
- 0.12 s-1 for amikacin (pH 7.5, 37°C); Micromonospora echinospora [Shao 2013]
- 0.122 s-1 for neomycin B (pH 7.5, 37°C); Micromonospora echinospora [Shao 2013]
- 0.125 s-1 for kanamycin A (pH 7.5, 37°C); Micromonospora echinospora [Shao 2013]
- 0.278 s-1 for 6'-deaminoneamine (pH not specified in the publication, temperature not specified in the publication); Enterococcus faecium [McKay 1996]
- 0.35 s-1 for ATP (mutant H82A, pH 7.5, 37°C); Enterococcus faecium [Thompson 1996]
- 0.35 s-1 for kanamycin A (mutant H82A, pH 7.5, 37°C); Enterococcus faecium [Thompson 1996]
- 0.39 s-1 for 2'-deaminoneamine (pH not specified in the publication, temperature not specified in the publication); Enterococcus faecium [McKay 1996]
- 0.49 s-1 for kanamycin A (mutant H123A, pH 7.5, 37°C); Enterococcus faecium [Thompson 1996]
- 0.5 s-1 for amikacin (mutant H82A, pH 7.5, 37°C); Enterococcus faecium [Thompson 1996]
- 0.57 s-1 for ATP (mutant H123A, pH 7.5, 37°C); Enterococcus faecium [Thompson 1996]
- 0.66 s-1 for ATP (mutant H78A, pH 7.5, 37°C); Enterococcus faecium [Thompson 1996]
- 0.67 s-1 for kanamycin A (mutant H78A, pH 7.5, 37°C); Enterococcus faecium [Thompson 1996]
- 0.69 s-1 for neomycin B (mutant H82A, pH 7.5, 37°C); Enterococcus faecium [Thompson 1996]
- 0.83 s-1 for neomycin B (mutant H123A, pH 7.5, 37°C); Enterococcus faecium [Thompson 1996]
- 0.87 s-1 for amikacin (mutant H123A, pH 7.5, 37°C); Enterococcus faecium [Thompson 1996]
- 1.03 s-1 for 1-deaminoneamine (pH not specified in the publication, temperature not specified in the publication); Enterococcus faecium [McKay 1996]
- 1.16 s-1 for 3-deaminoneamine (pH not specified in the publication, temperature not specified in the publication); Enterococcus faecium [McKay 1996]
- 1.2 s-1 for neomycin B (mutant H188A, pH 7.5, 37°C); Enterococcus faecium [Thompson 1996]
- 1.74 s-1 for amikacin (mutant H78A, pH 7.5, 37°C); Enterococcus faecium [Thompson 1996]
- 1.76 s-1 for ATP (wild-type, pH 7.5, 37°C); Enterococcus faecium [Thompson 1996]
- 1.76 s-1 for kanamycin A (pH not specified in the publication, temperature not specified in the publication); Enterococcus faecium [McKay 1996]
- 1.79 s-1 for kanamycin A (wild-type, pH 7.5, 37°C); Enterococcus faecium [Thompson 1996]
- 2 s-1 for neamine (pH not specified in the publication, temperature not specified in the publication); Enterococcus faecium [McKay 1996]
- 2.04 s-1 for amikacin (mutant H188A, pH 7.5, 37°C); Enterococcus faecium [Thompson 1996]
- 2.08 s-1 for neomycin B (wild-type, pH 7.5, 37°C); Enterococcus faecium [Thompson 1996]
- 2.46 s-1 for amikacin (wild-type, pH 7.5, 37°C); Enterococcus faecium [Thompson 1996]
- 2.46 s-1 for neomycin B (mutant H78A, pH 7.5, 37°C); Enterococcus faecium [Thompson 1996]
- 3.36 s-1 for kanamycin A (mutant H188A, pH 7.5, 37°C); Enterococcus faecium [Thompson 1996]
- 3.75 s-1 for ATP (mutant H188A, pH 7.5, 37°C); Enterococcus faecium [Thompson 1996]

kcat/KM:
- 100 mM-1 s-1 for 1-deaminoneamine (pH not specified in the publication, temperature not specified in the publication); Enterococcus faecium [McKay 1996]
- 11 mM-1 s-1 for 6'-deaminoneamine (pH not specified in the publication, temperature not specified in the publication); Enterococcus faecium [McKay 1996]
- 160 mM-1 s-1 for 2'-deaminoneamine (pH not specified in the publication, temperature not specified in the publication); Enterococcus faecium [McKay 1996]
- 2.5 mM-1 s-1 for amikacin (pH 7.5, 37°C); Micromonospora echinospora [Shao 2013]
- 20 mM-1 s-1 for 3-deaminoneamine (pH not specified in the publication, temperature not specified in the publication); Enterococcus faecium [McKay 1996]
- 3.4 mM-1 s-1 for kanamycin A (pH not specified in the publication, temperature not specified in the publication); Enterococcus faecium [McKay 1996]
- 5.8 mM-1 s-1 for kanamycin B (pH 7.5, 37°C); Micromonospora echinospora [Shao 2013]
- 6.7 mM-1 s-1 for kanamycin A (pH 7.5, 37°C); Micromonospora echinospora [Shao 2013]
- 8.6 mM-1 s-1 for neomycin B (pH 7.5, 37°C); Micromonospora echinospora [Shao 2013]

Post-translational modification:
- protein contains no disulfide bonds; Enterococcus faecium [McKay 1996]

Variants:
- H123A (mutation has minimal effects on phosphorylation of several aminoglycosides); Enterococcus faecium [Thompson 1996]
- H188A (mutation has minimal effects on phosphorylation of several aminoglycosides); Enterococcus faecium [Thompson 1996]
- H78A (mutation has minimal effects on phosphorylation of several aminoglycosides); Enterococcus faecium [Thompson 1996]
- H82A (mutation has minimal effects on phosphorylation of several aminoglycosides); Enterococcus faecium [Thompson 1996]

Subunits:
- x * 30000, SDS-PAGE and calculated; Micromonospora echinospora [Shao 2013]

Molecular weight:
- 30000 Da (x * 30000, SDS-PAGE and calculated); Micromonospora echinospora [Shao 2013]

Cloning:
- expressed in Chlamydomonas reinhardtii strains CC-124 and CC-125; Streptomyces rimosus [Lin 2018]
- expression in Escherichia coli; Micromonospora echinospora, Enterococcus faecium [Shao 2013, Thompson 1996]

Purification:
- recombinant protein; Micromonospora echinospora [Shao 2013]

Enzyme: EC 2.7.1.B26: aminoglycoside 3'-phosphotransferase.
Class: Transferases > Transferring phosphorus-containing groups > Phosphotransferases with an alcohol group as acceptor
Synonyms: APH(3'), APH-3'-IIIa, Aph3, biosynthetic aminoglycoside 3'-phosphotransferase, GnTI
Protein:
- Streptomyces rimosus [Lin 2018]
- aph3 (E9LMR8); Enterococcus faecium [McKay 1996, Thompson 1996]
- Q6QVT6; Micromonospora echinospora, Micromonospora echinospora ATCC 15835 [Shao 2013]
Names used:
- aminoglycoside 3'-phosphotransferase VIII; Streptomyces rimosus [Lin 2018]
- APH(3'); Micromonospora echinospora [Shao 2013]
- APH-3'-IIIa; Enterococcus faecium [McKay 1996, Thompson 1996]
- Aph3; Enterococcus faecium [McKay 1996, Thompson 1996]
- APHVIII; Streptomyces rimosus [Lin 2018]
- biosynthetic aminoglycoside 3'-phosphotransferase; Micromonospora echinospora [Shao 2013]
- GnTI; Micromonospora echinospora [Shao 2013]

References:
[McKay 1996] McKay, G.A.; Roestamadji, J.; Mobashery, S.; Wright, G.D. Recognition of aminoglycoside antibiotics by enterococcal-staphylococcal aminoglycoside 3'-phosphotransferase type IIIa: role of substrate amino groups (1996), Antimicrob. Agents Chemother., 40, 2648-2650.
[Shao 2013] Shao, L.; Chen, J.; Wang, C.; Li, J.A.; Tang, Y.; Chen, D.; Liu, W. Characterization of a key aminoglycoside phosphotransferase in gentamicin biosynthesis (2013), Bioorg. Med. Chem. Lett., 23, 1438-1441.
[Thompson 1996] Thompson, P.R.; Hughes, D.W.; Wright, G.R. Mechanism of aminoglycoside 3'-phosphotransferase type IIIa: His188 is not a phosphate-accepting residue (1996), Chem. Biol., 3, 747-755.
[Lin 2018] Lin, H.; Cliften, P.F.; Dutcher, S.K. MAPINS, a highly efficient detection method that identifies insertional mutations and complex DNA rearrangements (2018), Plant Physiol., 178, 1436-1447 .